A KEGG ortholog group

Pathways:
Quorum sensing (map02024)

The ortholog described above: phosphatase RapF regulator
KEGG ortholog K06355
Symbol: phrF

Genes in model organisms:
Bacillus subtilis subsp. subtilis 168: phrF

References:
Bongiorni C et al. Synergistic regulation of competence development in Bacillus subtilis by two Rap-Phr systems. J Bacteriol 187:4353-61 (2005) PMID:15968044
